Differential activation of NFKB pathways by TWEAK based on strength of Fn14 signaling
Role of the TWEAK-Fn14-cIAP1-NF-κB Signaling Axis in the Regulation of Myogenesis and Muscle Homeostasis. Emeka K. Enwere, et al. Front Immunol. 2014;5:34. PMC3913901, F5

Differential activation of NF-κB pathways by TWEAK based on strength of Fn14 signaling. TWEAK can signal either in a juxtacrine manner, as a membrane-bound ligand, mTWEAK (A), or in a paracrine manner as a soluble ligand, sTWEAK (B,C). Depending on the concentration of ligand or receptor, or the propensity of the Fn14 ligand to oligomerize the receptor and form signaling clusters, differential activation of the NF-κB pathways occurs. (A) During juxtacrine signaling, mTWEAK favors the clustering of Fn14 on the opposite cell, leading to hyperactive signaling for which canonical NF-κB signaling predominates over non-canonical signaling. MAPK activation also occurs. (B) Under physiological conditions, low endogenous levels of sTWEAK signal in a paracrine manner, leading predominantly to non-canonical NF-κB activation. (C) However, under certain pathological or experimental conditions, sTWEAK can also lead to hyperactive signaling leading to canonical NF-κB and MAPK signaling. For example, high concentrations of TWEAK, applied to myoblasts or myotubes ex vivo, hinder differentiation and cause atrophy, respectively. Transgenic over-expression of TWEAK in mice also leads to pathological consequences. In a variety of injury states (such as denervation-induced muscle atrophy), the receptor Fn14 is induced, which then is followed by and pathological responses to endogenous levels of TWEAK. Furthermore, recombinant TWEAK fusion proteins with the ability to multimerize, or Fn14 agonistic antibodies, can both promote receptor clustering and the activation of the canonical NF-κB pathway. The pathways leading to pathological activation of the canonical NF-κB pathway are still poorly defined, but are thought to arise either from pathway cross-talk, such as that seen with NIK or IKK activation of the canonical mediators, or through the adaptor and E3 ubiquitin ligase TRAF6. In addition, activation of MAPK pathways may also contribute to the pathology observed.

Candidate Homo sapiens genes, from OCR of the figure and alias matching: MAPK12, MAPK9, NFKB1, MAPK13, MAPK10, TNFRSF12A, MAPK8, MAPK11, MAPK1, MAPK3, MAPK14
